# TFTC histone acetylation complex
Organism: Mus musculus
Complex Portal accession: CPX-916
Also called: TBP-free TAFII-containing complex; TBP-free TAF complex

A chromatin-acetylating transcription coactivator with histone acetyltransferase activity. TFTC is a TBP (TATA binding protein) independent transcription initiation factor, able to nucleate RNA polymerase II transcription. It acetylates histone H3 in both a free and a nucleosomal context, but preferentially in nucleosomes assembled on UV-irradiated DNA, indicating that TFTC may also function as a facilitator of DNA repair. It interacts with the splicing factor Sf3b3 (Q921M3). The complex also has histone H2A and H2B deubiquitinase activity which counteracts heterochromatin silencing. May include TAF6L (Q8R2K4). Because of the similar subunit composition between the TFTC complex and the SAGA (also called STAGA) complex, it has been considered as the same complex in some publications (PMID:19114550, 25111486, 18206972, 15115762).

Gene Ontology: zinc ion binding (GO:0008270); positive regulation of transcription, DNA-templated (GO:0045893); regulation of DNA repair (GO:0006282); core promoter sequence-specific DNA binding (GO:0001046); regulation of transcription from RNA polymerase II promoter (GO:0006357); damaged DNA binding (GO:0003684); histone binding (GO:0042393); transcription factor TFTC complex (GO:0033276); cysteine-type deubiquitinase activity (GO:0004843)

Components:
Atxn7l3 (Ataxin-7-like protein 3, UniProt A2AWT3)
Supt3 (UniProt B0QZW4)
zinc atom (CHEBI:27363)
Taf4 (UniProt E9QAP7)
Usp22 (Ubiquitin carboxyl-terminal hydrolase 22, UniProt Q5DU02)
Taf6 (Transcription initiation factor TFIID subunit 6, UniProt Q62311)
Trrap (Transformation/transcription domain-associated protein, UniProt Q80YV3)
Taf5 (Transcription initiation factor TFIID subunit 5, UniProt Q8C092)
Taf2 (Transcription initiation factor TFIID subunit 2, UniProt Q8C176)
Taf10 (Transcription initiation factor TFIID subunit 10, UniProt Q8K0H5)
Tada3 (Transcriptional adapter 3, UniProt Q8R0L9)
Atxn7 (Ataxin-7, UniProt Q8R4I1)
Taf12 (Transcription initiation factor TFIID subunit 12, UniProt Q8VE65)
Taf9 (Transcription initiation factor TFIID subunit 9, UniProt Q8VI33)
Taf5l (TAF5-like RNA polymerase II p300/CBP-associated factor-associated factor 65 kDa subunit 5L, UniProt Q91WQ5)
Kat2a (Histone acetyltransferase KAT2A, UniProt Q9JHD2)
Eny2 (Transcription and mRNA export factor ENY2, UniProt Q9JIX0)
Taf7 (Transcription initiation factor TFIID subunit 7, UniProt Q9R1C0)

EC: 2.3.1.48, 3.4.19.12
Rhea reactions: RHEA:21992
Evidence: biological system reconstruction evidence based on inference from background scientific knowledge used in manual assertion (ECO:0005547)
References: PMID 15115762, PMID 10591645, PMID 9603525, PMID 10373431, PMID 18206972, PMID 11406595, PMID 33004486